Caption: (A) Flavonoid pathway. Starting with p-coumaroyl CoA from the monolignol pathway to yield the typical 15-carbon skeletal structure. CHS, Chalcone synthase; CHI, chalcone isomerase; F3′H, flavonoid 3′-hydroxylase; F3′5′H, flavonoid 3′5′-hydroxylase; F3H, flavanone 3-hydroxylase; DFR, dihydroflavonol 4-reductase; FNR, flavanone 4-reductase; ANS, anthocyanidin synthase; FNSI/II, flavone synthase I/II; FLS, flavonol synthase; ANR, anthocyanidin reductase; UFGT, UDP-glucose flavonoid 3-O-glucosyltransferase. (B) The primary catalytic activity of DFR/FNR/ANR in the flavonoid pathways. dihydroflavonols to flavon-3,4-diols, flavanones to flavan-4-ols, and anthocyanidins to flavan-3-ols. B-ring hydroxylation differs between the substrates for each enzymatic reaction. The blue square, green triangle, and red circle denote reactions of DFR, FNR, and ANR, respectively.
Paper: Structural Similarities and Overlapping Activities among Dihydroflavonol 4-Reductase, Flavanone 4-Reductase, and Anthocyanidin Reductase Offer Metabolic Flexibility in the Flavonoid Pathway. Jacob A. Lewis, et al. Int J Mol Sci. 2023 Sep;24(18):13901. PMC10531346, F1
Pathway figure: Structural Similarities and Overlapping Activities among Dihydroflavonol 4-Reductase, Flavanone 4-Reductase, and Anthocyanidin Reductase Offer Metabolic Flexibility in the Flavonoid Pathway
